Fatty Acids, Omega-3
Rattus norvegicus, Comparative Toxicogenomics Database, MeSH D015525

Fatty Acids, Omega-3 results in increased expression of mRNA:
- Acox1, Cpt1a, Cpt2, Lepr (PMID 15949695)
- Rxra, Rxrg (PMID 12844485)
- Mtr (PMID 25003120)

Fatty Acids, Omega-3 results in increased activity of protein:
- Acox1, Cpt2 (PMID 15949695)

Fatty Acids, Omega-3 results in increased expression of protein:
- Adipoq, Slc2a4 (PMID 30256492)

Fatty Acids, Omega-3 results in decreased expression of mRNA:
- Apoa1 (PMID 7556148)
- Lep (PMID 15949695)

Fatty Acids, Omega-3 affects the expression of protein:
- Slc30a3 (PMID 15883362)

Interactions in context:
- Fatty Acids, Omega-3 affects the reaction [Acetaminophen results in increased expression of BAX protein] (PMID 32909844)
- Fatty Acids, Omega-3 affects the reaction [Acetaminophen results in increased expression of CASP3 protein] (PMID 32909844)
- Fatty Acids, Omega-3 inhibits the reaction [[[nickel chloride results in increased abundance of Nickel] co-treated with [Cadmium Chloride results in increased abundance of Cadmium]] results in decreased activity of CAT protein] (PMID 31639282)
- [pimagedine co-treated with Fatty Acids, Omega-3] inhibits the reaction [Streptozocin results in increased activity of CAT protein] (PMID 12123627)
- [Fatty Acids, Omega-3 co-treated with Folic Acid co-treated with Vitamin B 12 deficiency] results in increased expression of CBS mRNA (PMID 25003120)
- [Fatty Acids, Omega-3 co-treated with Vitamin B 12 deficiency] results in increased expression of CBS mRNA (PMID 25003120)
- [Fatty Acids, Omega-3 co-treated with Vitamin B 12 deficiency] results in decreased expression of FADS1 mRNA (PMID 22133376)
- Folic Acid inhibits the reaction [[Fatty Acids, Omega-3 co-treated with Vitamin B 12 deficiency] results in decreased expression of FADS1 mRNA] (PMID 22133376)
- Folic Acid promotes the reaction [[Vitamin B 12 deficiency co-treated with Fatty Acids, Omega-3] results in decreased activity of FADS1 protein] (PMID 22133376)
- [Vitamin B 12 deficiency co-treated with Fatty Acids, Omega-3] results in decreased activity of FADS1 protein (PMID 22133376)
- Folic Acid inhibits the reaction [[Vitamin B 12 deficiency co-treated with Fatty Acids, Omega-3] results in decreased activity of FADS2 protein] (PMID 22133376)
- [Vitamin B 12 deficiency co-treated with Fatty Acids, Omega-3] results in decreased activity of FADS2 protein (PMID 22133376)
- [Folic Acid co-treated with Fatty Acids, Omega-3 co-treated with Vitamin B 12 deficiency] results in increased expression of FATP1 mRNA (PMID 22133376)
- Fatty Acids, Omega-3 inhibits the reaction [tributyltin results in decreased expression of FSHB protein] (PMID 32783468)
- Fatty Acids, Omega-3 inhibits the reaction [Acetaminophen results in increased activity of GPT protein] (PMID 32909844)
- Fatty Acids, Omega-3 inhibits the reaction [[[nickel chloride results in increased abundance of Nickel] co-treated with [Cadmium Chloride results in increased abundance of Cadmium]] results in increased activity of GPT protein] (PMID 31639282)
- Fatty Acids, Omega-3 inhibits the reaction [[[nickel chloride results in increased abundance of Nickel] co-treated with [Cadmium Chloride results in increased abundance of Cadmium]] results in increased expression of IL1B protein] (PMID 31639282)
- [pimagedine co-treated with Fatty Acids, Omega-3] inhibits the reaction [Streptozocin results in increased expression of and results in increased secretion of IL1B protein] (PMID 12123627)
- Fatty Acids, Omega-3 affects the reaction [Acetaminophen results in increased expression of IL6 protein] (PMID 32909844)
- Fatty Acids, Omega-3 inhibits the reaction [[Dietary Fats co-treated with Fructose] results in increased secretion of INS1 protein] (PMID 30256492)
- Fatty Acids, Omega-3 inhibits the reaction [tributyltin results in decreased expression of LHB protein] (PMID 32783468)
- [Fatty Acids, Omega-3 co-treated with Vitamin B 12 deficiency] results in increased expression of MAT2A mRNA (PMID 25003120)
- Fatty Acids, Omega-3 promotes the reaction [[Folic Acid co-treated with Vitamin B 12 deficiency] results in increased expression of MAT2A mRNA] (PMID 25003120)
- Fatty Acids, Omega-3 inhibits the reaction [tributyltin results in decreased expression of MKI67 protein] (PMID 32783468)
- Fatty Acids, Omega-3 inhibits the reaction [[[nickel chloride results in increased abundance of Nickel] co-treated with [Cadmium Chloride results in increased abundance of Cadmium]] results in increased activity of MPO protein] (PMID 31639282)
- Fatty Acids, Omega-3 inhibits the reaction [Vitamin B 12 deficiency results in decreased expression of MTHFR mRNA] (PMID 25003120)
- [Fatty Acids, Omega-3 co-treated with Vitamin B 12 deficiency] results in decreased expression of MTR mRNA (PMID 25003120)
- Fatty Acids, Omega-3 promotes the reaction [Vitamin B 12 deficiency inhibits the reaction [Fatty Acids, Omega-3 results in increased expression of MTR mRNA]] (PMID 25003120)
- Vitamin B 12 deficiency inhibits the reaction [Fatty Acids, Omega-3 results in increased expression of MTR mRNA] (PMID 25003120)
- [Fatty Acids, Omega-3 co-treated with Vitamin B 12 deficiency] results in increased expression of PEMT mRNA (PMID 25003120)
- Fatty Acids, Omega-3 inhibits the reaction [[Folic Acid co-treated with Vitamin B 12 deficiency] results in increased expression of PEMT mRNA] (PMID 25003120)
- Fatty Acids, Omega-3 inhibits the reaction [[Dietary Fats co-treated with Fructose] results in decreased expression of PPARG protein] (PMID 30256492)
- Fatty Acids, Omega-3 inhibits the reaction [[Dietary Fats co-treated with Fructose] results in decreased expression of SLC2A4 protein] (PMID 30256492)
- [Fatty Acids, Omega-3 affects the expression of SLC30A3 protein] which affects the metabolism of Zinc (PMID 15883362)
- Fatty Acids, Omega-3 inhibits the reaction [Acetaminophen results in increased expression of TNF protein] (PMID 32909844)
- Fatty Acids, Omega-3 inhibits the reaction [[[nickel chloride results in increased abundance of Nickel] co-treated with [Cadmium Chloride results in increased abundance of Cadmium]] results in increased expression of TNF protein] (PMID 31639282)
- [pimagedine co-treated with Fatty Acids, Omega-3] inhibits the reaction [Streptozocin results in increased expression of and results in increased secretion of TNF protein] (PMID 12123627)

Effects on cell and tissue processes:
- Fatty Acids, Omega-3 inhibits the reaction [[[nickel chloride results in increased abundance of Nickel] co-treated with [Cadmium Chloride results in increased abundance of Cadmium]] results in increased alkaline phosphatase activity], in Serum (PMID 31639282)
- Fatty Acids, Omega-3 inhibits the reaction [tributyltin affects cellular metabolic process], in Semen (PMID 32783468)
- Fatty Acids, Omega-3 inhibits the reaction [[Dietary Fats co-treated with Fructose] results in decreased cholesterol homeostasis], in Blood (PMID 30256492)
- Fatty Acids, Omega-3 inhibits the reaction [[[Dietary Fats co-treated with Fructose] results in decreased cholesterol homeostasis] which results in decreased abundance of Cholesterol, HDL], in Blood (PMID 30256492)
- Fatty Acids, Omega-3 inhibits the reaction [[[Dietary Fats co-treated with Fructose] results in decreased cholesterol homeostasis] which results in increased abundance of Cholesterol], in Blood (PMID 30256492)
- Fatty Acids, Omega-3 inhibits the reaction [[[Dietary Fats co-treated with Fructose] results in decreased cholesterol homeostasis] which results in increased abundance of Cholesterol, LDL], in Blood (PMID 30256492)
- Fatty Acids, Omega-3 affects the reaction [[Acetaminophen affects cholesterol metabolic process] which results in increased abundance of Cholesterol], in Serum (PMID 32909844)
- Fatty Acids, Omega-3 inhibits the reaction [[Acetaminophen affects cholesterol metabolic process] which results in increased abundance of Cholesterol, HDL], in Serum (PMID 32909844)
- Fatty Acids, Omega-3 inhibits the reaction [[Acetaminophen affects cholesterol metabolic process] which results in increased abundance of Cholesterol, LDL], in Serum (PMID 32909844)
- Fatty Acids, Omega-3 inhibits the reaction [[[[nickel chloride results in increased abundance of Nickel] co-treated with [Cadmium Chloride results in increased abundance of Cadmium]] affects creatinine metabolic process] which results in increased abundance of Creatinine], in Serum (PMID 31639282)
- Fatty Acids, Omega-3 affects the reaction [[Acetaminophen results in increased detection of oxidative stress] which results in decreased abundance of Glutathione], in Liver (PMID 32909844)
- Fatty Acids, Omega-3 inhibits the reaction [[Acetaminophen results in increased detection of oxidative stress] which results in increased abundance of Malondialdehyde], in Liver (PMID 32909844)
- Fatty Acids, Omega-3 inhibits the reaction [[[Folic Acid co-treated with Vitamin B 12 deficiency] affects fatty acid metabolic process] which results in decreased abundance of Docosahexaenoic Acids], in Liver (PMID 22133376)
- Fatty Acids, Omega-3 inhibits the reaction [[[Folic Acid co-treated with Vitamin B 12 deficiency] affects fatty acid metabolic process] which results in increased abundance of Linoleic Acid], in Liver (PMID 22133376)
- Fatty Acids, Omega-3 inhibits the reaction [[Vitamin B 12 deficiency affects fatty acid metabolic process] which results in decreased abundance of Docosahexaenoic Acids], in Liver (PMID 22133376)
- Fatty Acids, Omega-3 inhibits the reaction [[Vitamin B 12 deficiency affects fatty acid metabolic process] which results in increased abundance of Linoleic Acid], in Liver (PMID 22133376)
- [Fish Oils affects fatty acid metabolic process] which results in increased abundance of Fatty Acids, Omega-3, in Serum (PMID 33217375)
- Folic Acid inhibits the reaction [[[Vitamin B 12 deficiency co-treated with Fatty Acids, Omega-3] affects fatty acid metabolic process] which results in decreased abundance of alpha-Linolenic Acid], in Liver (PMID 22133376)
- [Vitamin B 12 deficiency co-treated with Fatty Acids, Omega-3] affects fatty acid metabolic process, in Liver (PMID 22133376)
- [[Vitamin B 12 deficiency co-treated with Fatty Acids, Omega-3] affects fatty acid metabolic process] which results in decreased abundance of alpha-Linolenic Acid, in Liver (PMID 22133376)
- Fatty Acids, Omega-3 inhibits the reaction [[Dietary Fats co-treated with Fructose] results in decreased glucose homeostasis], in Blood (PMID 30256492)
- Fatty Acids, Omega-3 inhibits the reaction [[[Dietary Fats co-treated with Fructose] results in decreased glucose homeostasis] which results in increased abundance of Blood Glucose], in Blood (PMID 30256492)
- Fatty Acids, Omega-3 inhibits the reaction [[[[nickel chloride results in increased abundance of Nickel] co-treated with [Cadmium Chloride results in increased abundance of Cadmium]] affects glutathione biosynthetic process] which results in decreased abundance of Glutathione], in Kidney (PMID 31639282)
- Fatty Acids, Omega-3 inhibits the reaction [[[[nickel chloride results in increased abundance of Nickel] co-treated with [Cadmium Chloride results in increased abundance of Cadmium]] affects glutathione biosynthetic process] which results in decreased abundance of Glutathione], in Liver (PMID 31639282)
- [Fatty Acids, Omega-3 co-treated with Vitamin B 12 deficiency] inhibits the reaction [[Folic Acid affects glutathione metabolic process] which results in increased abundance of Glutathione], in Placenta (PMID 25003120)
- Fatty Acids, Omega-3 inhibits the reaction [[[nickel chloride results in increased abundance of Nickel] co-treated with [Cadmium Chloride results in increased abundance of Cadmium]] results in decreased glutathione peroxidase activity], in Liver (PMID 31639282)
- Fatty Acids, Omega-3 inhibits the reaction [tributyltin results in decreased glutathione peroxidase activity], in Serum (PMID 32783468)
- Fatty Acids, Omega-3 inhibits the reaction [[[nickel chloride results in increased abundance of Nickel] co-treated with [Cadmium Chloride results in increased abundance of Cadmium]] results in decreased glutathione transferase activity], in Liver (PMID 31639282)
- Fatty Acids, Omega-3 inhibits the reaction [[[nickel chloride results in increased abundance of Nickel] co-treated with [Cadmium Chloride results in increased abundance of Cadmium]] results in decreased glutathione transferase activity], in Kidney (PMID 31639282)
- [Fatty Acids, Omega-3 co-treated with Folic Acid] inhibits the reaction [[Vitamin B 12 deficiency affects glycerophospholipid metabolic process] which results in increased abundance of phosphatidylethanolamine], in Placenta, Membranes (PMID 25003120)
- Fatty Acids, Omega-3 inhibits the reaction [Folic Acid promotes the reaction [[Vitamin B 12 deficiency affects glycerophospholipid metabolic process] which results in increased abundance of Phosphatidylcholines]], in Placenta, Membranes (PMID 25003120)
- Fatty Acids, Omega-3 inhibits the reaction [[[nickel chloride results in increased abundance of Nickel] co-treated with [Cadmium Chloride results in increased abundance of Cadmium]] results in increased lactate dehydrogenase activity], in Serum (PMID 31639282)
- Fatty Acids, Omega-3 affects the reaction [Acetaminophen results in increased L-aspartate:2-oxoglutarate aminotransferase activity], in Serum (PMID 32909844)
- Fatty Acids, Omega-3 affects the reaction [Acetaminophen results in increased leukocyte migration involved in inflammatory response], in Liver (PMID 32909844)
- Fatty Acids, Omega-3 inhibits the reaction [[[[nickel chloride results in increased abundance of Nickel] co-treated with [Cadmium Chloride results in increased abundance of Cadmium]] affects lipid catabolic process] which results in increased abundance of Malondialdehyde], in Liver (PMID 31639282)
- Fatty Acids, Omega-3 inhibits the reaction [[[[nickel chloride results in increased abundance of Nickel] co-treated with [Cadmium Chloride results in increased abundance of Cadmium]] affects lipid catabolic process] which results in increased abundance of Malondialdehyde], in Kidney (PMID 31639282)
- Fatty Acids, Omega-3 inhibits the reaction [[tributyltin results in increased lipid oxidation] which results in increased abundance of Malondialdehyde], in Serum (PMID 32783468)
- Fatty Acids, Omega-3 inhibits the reaction [[[nickel chloride results in increased abundance of Nickel] co-treated with [Cadmium Chloride results in increased abundance of Cadmium]] affects micronucleus organization], in Erythrocytes (PMID 31639282)
- Fatty Acids, Omega-3 inhibits the reaction [[Folic Acid co-treated with Vitamin B 12 deficiency] affects monounsaturated fatty acid metabolic process], in Liver (PMID 22133376)
- Fatty Acids, Omega-3 inhibits the reaction [Vitamin B 12 deficiency affects monounsaturated fatty acid metabolic process], in Liver (PMID 22133376)
- Fatty Acids, Omega-3 affects the reaction [[Acetaminophen affects nitric oxide metabolic process] which results in increased abundance of Nitric Oxide], in Liver (PMID 32909844)
- Fatty Acids, Omega-3 inhibits the reaction [[[[nickel chloride results in increased abundance of Nickel] co-treated with [Cadmium Chloride results in increased abundance of Cadmium]] affects nitric oxide metabolic process] which results in increased abundance of Nitric Oxide], in Liver (PMID 31639282)
- Fatty Acids, Omega-3 inhibits the reaction [[[[nickel chloride results in increased abundance of Nickel] co-treated with [Cadmium Chloride results in increased abundance of Cadmium]] affects nitric oxide metabolic process] which results in increased abundance of Nitric Oxide], in Kidney (PMID 31639282)
- Fatty Acids, Omega-3 inhibits the reaction [[Dietary Fats co-treated with Fructose] results in increased positive regulation of adipose tissue development], in Intra-Abdominal Fat (PMID 30256492)
- Fatty Acids, Omega-3 inhibits the reaction [[Dietary Fats co-treated with Fructose] results in increased positive regulation of organ growth], in Liver (PMID 30256492)
- Fatty Acids, Omega-3 inhibits the reaction [[Dietary Fats co-treated with Fructose] results in increased positive regulation of organ growth], in Heart (PMID 30256492)
- Fatty Acids, Omega-3 inhibits the reaction [[[[nickel chloride results in increased abundance of Nickel] co-treated with [Cadmium Chloride results in increased abundance of Cadmium]] affects reactive nitrogen species metabolic process] which results in increased abundance of Reactive Nitrogen Species], in Liver (PMID 31639282)
- Fatty Acids, Omega-3 inhibits the reaction [[[[nickel chloride results in increased abundance of Nickel] co-treated with [Cadmium Chloride results in increased abundance of Cadmium]] affects reactive nitrogen species metabolic process] which results in increased abundance of Reactive Nitrogen Species], in Kidney (PMID 31639282)
- Fatty Acids, Omega-3 inhibits the reaction [tributyltin affects spermatogenesis], in Semen (PMID 32783468)
- Fatty Acids, Omega-3 inhibits the reaction [tributyltin affects sperm motility], in Semen (PMID 32783468)
- Fatty Acids, Omega-3 inhibits the reaction [[[nickel chloride results in increased abundance of Nickel] co-treated with [Cadmium Chloride results in increased abundance of Cadmium]] results in decreased superoxide dismutase activity], in Liver (PMID 31639282)
- Fatty Acids, Omega-3 inhibits the reaction [[[nickel chloride results in increased abundance of Nickel] co-treated with [Cadmium Chloride results in increased abundance of Cadmium]] results in decreased superoxide dismutase activity], in Kidney (PMID 31639282)
- Fatty Acids, Omega-3 inhibits the reaction [[tributyltin affects testosterone biosynthetic process] which results in decreased abundance of Testosterone], in Serum (PMID 32783468)
- Fatty Acids, Omega-3 inhibits the reaction [[Dietary Fats co-treated with Fructose] results in decreased triglyceride homeostasis], in Blood (PMID 30256492)
- Fatty Acids, Omega-3 inhibits the reaction [[[Dietary Fats co-treated with Fructose] results in decreased triglyceride homeostasis] which results in increased abundance of Triglycerides], in Blood (PMID 30256492)
- [Tetrachlorodibenzodioxin results in increased unsaturated fatty acid metabolic process] which results in decreased abundance of Fatty Acids, Omega-3, in Liver (PMID 32387183)
- Fatty Acids, Omega-3 inhibits the reaction [[[[nickel chloride results in increased abundance of Nickel] co-treated with [Cadmium Chloride results in increased abundance of Cadmium]] affects urea cycle] which results in increased abundance of Urea], in Serum (PMID 31639282)
